Fhl2 (four and a half LIM domains 2)
Mus musculus, TRRUST v2

Content: regulatory links found by sentence-based text mining and checked by hand

Activated targets (1):
- Fos (Fos proto-oncogene, AP-1 transcription factor subunit): PMID 12694872
